Kinetic measurements of one enzymatic reaction
Bos taurus: acylphosphatase (EC 3.6.1.7), ACYP1 (P41500). Source: Common-type acylphosphatase: steady-state kinetics and leaving-group dependence (PMID 9355750).
  - forward direction; tissue testis; rate law Michaelis-Menten; kcat/Km(Propanoyl phosphate) 3.9e+05 M^-1 s^-1, kcat 117 ± 2 s^-1, Km(Propanoyl phosphate) 0.0003 ± 4e-05 M

Reaction: H2O + Propanoyl phosphate <-> Phosphate + Propanoate (SABIO-RK)
MetaNetX Reaction: MNXR131380